GNB1
Type: protein
Organism: Homo sapiens
Identifier: P62873
Protein name: Guanine nucleotide-binding protein G(I)/G(S)/G(T) subunit beta-1

Curated causal relations that act on it:
1. FZD3 (Frizzled-3) up-regulates GNB1 by binding.
  Evidence (PMID 17251915; Homo sapiens): In the non-canonical wnt signalling pathway, frizzled uses galphaq or galphai and gbetagamma dimers to activate phospholipase c (plc), resulting in protein kinase c (pkc) activation and calcium mobilization that regulates the transcription factor nfat.
2. GNG2 (Guanine nucleotide-binding protein G(I)/G(S)/G(O) subunit gamma-2) up-regulates the activity of GNB1 by binding.
  Evidence (PMID 10696571): GNG2 dissociates from the activated receptor, bound with GNB1 as stable dimer.
3. GPER1 (G protein-coupled estrogen receptor 1) up-regulates the activity of GNB1 by binding.
  Evidence (PMID 10696571): GPCRs transduce their signal via G-protein heterotrimers (αβγ) that dissociate in free Gα-subunit protein and Gβγ-subunit protein complexes following ligand stimulation; GNB1 stands for the subunit β, which dissociates from the receptor after the binding of GTP on α-subunit.
4. SMO (Protein smoothened) up-regulates GNB1 by binding.
  Evidence (PMID 23074268; Homo sapiens): Consistent with its predicted topology, smo couples to a specific family of inhibitory g protein (gis) to regulate hh signaling.
  Evidence (PMID 16885213; Homo sapiens): Consistent with its predicted topology, smo couples to a specific family of inhibitory g protein (gis) to regulate hh signaling.
5. GPSM3 (G protein-signaling modulator 3) destabilizes GNB1 by binding.
  Evidence (PMID 22843681): GPSM3 was found not only to modulate heterotrimeric G-protein subunit signaling through its two active GoLoco motifs, but also to affect monomeric Gbeta subunit biosynthesis and stability interactions between GPSM3 and Galphai1 or Gbeta1 (20) was assayed by BRET.